Equation: a di-trans,poly-cis-dolichyl beta-D-mannosyl phosphate + L-seryl-[protein] = 3-O-(alpha-D-mannosyl)-L-seryl-[protein] + a di-trans,poly-cis-dolichyl phosphate + H(+)
Left side:
- a di-trans,poly-cis-dolichyl beta-D-mannosyl phosphate: POLYMER:19501; formula C26H46O9P(C5H8)n-1, charge (-1)(0)n-1; polymer of CHEBI:58211
- L-seryl-[protein]: GENERIC:9863; reactive part L-serine residue (CHEBI:29999)
Right side:
- 3-O-(alpha-D-mannosyl)-L-seryl-[protein]: GENERIC:13546; reactive part O-(alpha-D-mannosyl)-L-serine residue (CHEBI:137321)
- a di-trans,poly-cis-dolichyl phosphate: POLYMER:19498; formula C20H35O4P(C5H8)n-1, charge (-2)(0)n-1; polymer of CHEBI:57683
- H(+) [hydron]: CHEBI:15378; formula H, charge 1; SMILES [H+]
Status: approved, chemically balanced.

Enzymes curated in Swiss-Prot (44 proteins, 13 organisms):
- Danio rerio (Zebrafish) (Brachydanio rerio): pomt2 (F1Q8R9; experimental; PMID:20466645); pomt1 (F1QF89; experimental; PMID:20466645)
- Homo sapiens (Human): TMTC4 (Q5T4D3; physiological direction left-to-right; experimental; PMID:28973932); TMTC3 (Q6ZXV5; physiological direction left-to-right; experimental; PMID:28973932); TMTC1 (Q8IUR5; physiological direction left-to-right; experimental; PMID:28973932); TMTC2 (Q8N394; physiological direction left-to-right; experimental; PMID:28973932); TMEM260 (Q9NX78; physiological direction left-to-right; experimental; PMID:37186866); POMT2 (Q9UKY4; experimental; PMID:14699049, PMID:28512129); POMT1 (Q9Y6A1; experimental; PMID:14699049, PMID:28512129)
- Saccharomyces cerevisiae (strain ATCC 204508 / S288c) (Baker's yeast): PMT2 (P31382; experimental; PMID:8543034); PMT1 (P33775; experimental; PMID:10764776, PMID:8367478); PMT6 (P42934; curator inference; PMID:18182384, PMID:9184828); PMT4 (P46971; experimental; PMID:17470820); PMT3 (P47190; by similarity); PMT5 (P52867; by similarity); PMT7 (Q06644; by similarity)
- Aspergillus fumigatus (strain ATCC MYA-4609 / CBS 101355 / FGSC A1100 / Af293) (Neosartorya fumigata): pmt4 (Q4WCG5; curator inference; PMID:20398215)
- Caenorhabditis elegans: F38B6.6 (Q20144; by similarity)
- Candida albicans (strain SC5314 / ATCC MYA-2876) (Yeast): PMT1 (O74189; curator inference; PMID:15659169); PMT4 (Q59X23; curator inference; PMID:15659169); PMT6 (Q5A688; by similarity); PMT5 (Q5ACU3; curator inference; PMID:15659169); PMT2 (Q5ADM9; curator inference; PMID:15659169)
- Dictyostelium discoideum (Social amoeba): DDB_G0275853 (Q8MXQ3; physiological direction left-to-right; by similarity)
- Drosophila melanogaster (Fruit fly): Tmtc3 (Q7K4B6; by similarity); Tmtc2 (Q9V3X5; by similarity); Tmtc4 (Q9VF81; by similarity); Tmtc1 (Q9VQE9; by similarity); rt (Q9VTK2); tw (Q9W5D4)
- Drosophila pseudoobscura pseudoobscura (Fruit fly): tw (Q29IL2; curator inference); rt (Q2LZ62; curator inference)
- Mus musculus (Mouse): Tmtc1 (Q3UV71; by similarity); Tmtc2 (Q56A06; by similarity); Tmtc4 (Q8BG19; by similarity); Pomt2 (Q8BGQ4); Tmem260 (Q8BMD6; physiological direction left-to-right; by similarity); Tmtc3 (Q8BRH0; by similarity); Pomt1 (Q8R2R1; by similarity)
- Rattus norvegicus (Rat): Pomt1 (Q99PR0; by similarity)
- Schizosaccharomyces pombe (strain 972 / ATCC 24843) (Fission yeast): ogm1 (O13898; curator inference; PMID:15809069, PMID:15948957); ogm4 (O42933; curator inference; PMID:15809069, PMID:15948957); ogm2 (Q9C100; curator inference; PMID:15948957)
- Xenopus laevis (African clawed frog): tmtc2 (Q6DCD5; by similarity)

Literature: PMID:10764776, PMID:15659169, PMID:14699049, PMID:9184828, PMID:17470820, PMID:23434682, PMID:8543034, PMID:18182384, PMID:8367478

Enzyme classification: EC 2.4.1.109, dolichyl-phosphate-mannose--protein mannosyltransferase
Cross-references: MetaCyc 2.4.1.109-RXN; KEGG R04072; KEGG R07620
Rhea entry RHEA:17377.
